A biochemical reaction

Equation
sn-Glycerol 3-phosphate + Acyl-CoA <=> 1-Acyl-sn-glycerol 3-phosphate + CoA

Compounds
* CoA (C00010, C21H36N7O16P3S)
* Acyl-CoA (C00040, C22H35N7O17P3SR)
* sn-Glycerol 3-phosphate (C00093, C3H9O6P)
* 1-Acyl-sn-glycerol 3-phosphate (C00681, C4H8O7PR)

Substrate-product pairs
* CoA / Acyl-CoA (RC00004)
* sn-Glycerol 3-phosphate / 1-Acyl-sn-glycerol 3-phosphate (RC00041)

Pathways
* Glycerolipid metabolism (map00561)
* Glycerophospholipid metabolism (map00564)
* Metabolic pathways (map01100)
* Biosynthesis of secondary metabolites (map01110)

Modules
* Triacylglycerol biosynthesis (M00089)

This reaction is acyl-CoA:sn-glycerol-3-phosphate 1-O-acyltransferase.
KEGG reaction R00851

Enzymes
* glycerol-3-phosphate 1-O-acyltransferase (EC 2.3.1.15)

Orthologs
* glycerol-3-phosphate O-acyltransferase 1/2 (GPAT1_2, K00629): human 128966744, GPAT2, GPAM
* glycerol-3-phosphate O-acyltransferase (ATS1, K00630): Arabidopsis ATS1
* glycerol-3-phosphate O-acyltransferase (plsB, K00631): E. coli plsB
* glycerol-3-phosphate O-acyltransferase 3/4 (GPAT3_4, AGPAT9, K13506): human GPAT4, GPAT3; Arabidopsis GPAT9
* glycerol-3-phosphate O-acyltransferase / dihydroxyacetone phosphate acyltransferase (GAT, K13507): budding yeast SCT1, GPT2
* glycerol-3-phosphate acyltransferase (GPAT, K13508): Arabidopsis GPAT4, GPAT2, GPAT1, GPAT6, GPAT5, GPAT8, GPAT3, GPAT7

Cross-references
* RHEA: 15328
